Causal activity model. Organism: Mus musculus.

1. activity of Fosl2 [PMID 19620306]
   is causally upstream of or within NK T cell differentiation [PMID 19620306]

2. activity of Fosl2 [PMID 19620306]
   is causally upstream of or within homeostasis of number of cells [PMID 19620306]

3. activity of Fosl2 [PMID 19620306]
   is causally upstream of or within gene expression [PMID 19620306]

4. activity of Fosl2 [PMID 19620306]
   is causally upstream of or within inflammatory response to antigenic stimulus [PMID 19620306]

5. activity of Fosl2 [PMID 19620306]
   is causally upstream of or within interleukin-4 production [PMID 19620306]

6. activity of Fosl2 [PMID 19620306]
   is causally upstream of or within interleukin-2 production [PMID 19620306]

Gene products: Fosl2

Model: Fosl2 mouse PMID:19620306